# Gabbr1-Gabbr2-Grm1 complex
Organism: Rattus norvegicus
Source: CORUM 5.0

Subunits:
1. Gabbr1
2. Gabbr2
3. Grm1